RHEA:17317: chlorophyll synthase

Enzyme classification: EC 2.5.1.62, chlorophyll synthase
Equation: phytyl diphosphate + chlorophyllide a + H(+) = chlorophyll a + diphosphate
Left side:
- phytyl diphosphate [phytyl diphosphate(3−)]: CHEBI:75434; formula C20H39O7P2, charge -3; SMILES C/C(=C\COP(=O)([O-])OP(=O)([O-])[O-])CCC[C@H](C)CCC[C@H](C)CCCC(C)C
- chlorophyllide a [chlorophyllide a(2−)]: CHEBI:83348; formula C35H32MgN4O5, charge -2; SMILES C=Cc1c(C)c2n3c1=CC1=[N+]4C(=Cc5c(C)c6c7n5[Mg-2]34[N+]3=C(C=2)[C@@H](C)[C@H](CCC(=O)[O-])C3=C7[C-](C(=O)OC)C6=O)C(CC)=C1C
- H(+) [hydron]: CHEBI:15378; formula H, charge 1; SMILES [H+]
Right side:
- chlorophyll a [chlorophyll a(1−)]: CHEBI:58416; formula C55H71MgN4O5, charge -1; SMILES C=Cc1c(C)c2n3c1C=C1C(C)=C(CC)C4=[N+]1[Mg-2]31n3c(c(C)c5c3=C(C3=[N+]1C(=C2)[C@@H](C)[C@@H]3CCC(=O)OC/C=C(\C)CCC[C@H](C)CCC[C@H](C)CCCC(C)C)[C-](C(=O)OC)C5=O)=C4
- diphosphate [diphosphate(3−)]: CHEBI:33019; formula HO7P2, charge -3; SMILES O=P([O-])([O-])OP(=O)([O-])O
Reaction SMILES (left to right): C/C(=C\COP(=O)([O-])OP(=O)([O-])[O-])CCC[C@H](C)CCC[C@H](C)CCCC(C)C.C=CC1=C(C)/C2=C/C3=[N+]4C(=C5C6=C(C(=O)[C-]5C(=O)OC)/C(C)=C5/C=C7/C(CC)=C(C)C8=[N+]7[Mg-2]4(N65)N2/C1=C\8)[C@@H](CCC(=O)[O-])[C@@H]3C.[H+]>>C=CC1=C2/C=C3/C(C)=C(CC)C4=[N+]3[Mg-2]35N2C(=C1C)/C=C1/[C@@H](C)[C@H](CCC(=O)OC/C=C(\C)CCC[C@H](C)CCC[C@H](C)CCCC(C)C)C(=[N+]13)C1=C2/C(=C(C)\C(=C\4)N25)C(=O)[C-]1C(=O)OC.O=P([O-])([O-])OP(=O)([O-])O
Status: approved, chemically balanced.
Gene Ontology function: GO:0046408 chlorophyll synthetase activity
Cross-references: KEGG R06284; MetaCyc RXN1F-66

Enzymes curated in Swiss-Prot (4 proteins, 4 organisms):
- Synechocystis sp. (strain ATCC 27184 / PCC 6803 / Kazusa): chlG, Chlorophyll a synthase (Q55145; physiological direction left-to-right; experimental; PMID:9092496)
- Arabidopsis thaliana (Mouse-ear cress): CHLG, Chlorophyll synthase, chloroplastic (Q38833)
- Avena sativa (Oat): CHLG, Chlorophyll synthase, chloroplastic (Q9M3W5)
- Oryza sativa subsp. japonica (Rice): CHLG, Chlorophyll synthase, chloroplastic (Q5W6H5)

Literature: PMID:12530542, PMID:9092496
